Possible Homo sapiens genes, matched automatically to the figure's text: IRS1, PIP5K1A, DGKG

Caption: Our working hypothesis of regulatory mechanism of GLUT4 translocation to the PM is shown. In the absence of insulin (without insulin stimulation), insulin signal is not activated, and IRS-1 forms a ternary complex with DGKζ and PIP5K1α. The IRS-1-associated DGKζ inhibited GLUT4 translocation to the PM. In the presence of insulin, IRS-1 is tyrosine-phosphorylated by activated insulin receptor tyrosine kinases, and the DGKζ-PIP5K1α complex is dissociated from IRS-1. Then, IRS-1 can activate the canonical insulin signal, the PI 3-kinase pathway. In addition, the released DGKζ-PIP5K1α complex enhances GLUT4 translocation independently of PI 3-kinase pathway activation. In this paper, we show that both pathways are required for the GLUT4 translocation to the PM.
Paper: A novel IRS-1-associated protein, DGKζ regulates GLUT4 translocation in 3T3-L1 adipocytes. TingYu Liu, et al. Sci Rep. 2016;6:35438. PMC5064357, F6
Pathway figure: Novel IRS-1-associated protein, DGKζ regulates GLUT4 translocation in 3T3-L1 adipocytes
